Automatic matches of the figure's words to Homo sapiens gene names (unchecked): ALOX12, ALOX15, EEF1B2P2, BHLHE22, EPHX2, ALOX12B, ALOXE3, APOBEC3C, APOBEC3D

Caption: 12-LOX pathway. ARA C20:4n-6 is converted to 12S-HpETE and 12R-HpETE with 12S-LOX and 12R-LOX, respectively. Either 12-oxo-ETE or the corresponding 12-HETE can be formed from these compounds. 12S-HpETE can also be converted to HxA3 or HxB3 with hemin and lipoxygenases: eLOX3, 12S-LOX, or 15-LOX-1. 12R-HpETE can undergo a similar conversion to 11,12-bis-epi-HxA3. HxA3 may undergo further transformations. HxA3 can be conjugated to glutathione. HxA3-C is then formed, from which amino acids can be detached—HxA3-D is then formed in a reaction similar to the transformation of cysteinyl-leukotrienes. HxA3 can also be converted to TrXA3. Arrows next to enzymes: higher or lower expression of given enzymes in GBM tumor relative to healthy tissue. ↓—lower expression of given enzymes in GBM tumor relative to healthy tissue.
Paper: Synthesis and Significance of Arachidonic Acid, a Substrate for Cyclooxygenases, Lipoxygenases, and Cytochrome P450 Pathways in the Tumorigenesis of Glioblastoma Multiforme, Including a Pan-Cancer Comparative Analysis. Jan Korbecki, et al. Cancers (Basel). 2023 Feb;15(3):946. PMC9913267, F5
Pathway figure: Synthesis and Significance of Arachidonic Acid, a Substrate for Cyclooxygenases, Lipoxygenases, and Cytochrome P450 Pathways in the Tumorigenesis of Glioblastoma Multiforme, Including a Pan-Cancer Comparative Analysis
